MNXR121871: 2-hydroxy-1,4-benzoxazin-3-one monooxygenase

Reaction: DIBOA + an oxidized flavin + H2O = 2-hydroxy-2H-1,4-benzoxazin-3(4H)-one + a reduced flavin + O2
Not balanced or not checked.
EC numbers: 1.14.14.110 (2-hydroxy-1,4-benzoxazin-3-one monooxygenase)

The same reaction in each source database:
- MetaCyc RXN-6684: HBOA + dioxygen + a reduced [NADPH-hemoprotein reductase] => DIBOA + an oxidized [NADPH-hemoprotein reductase] + H2O + H+
